Organism: Homo sapiens
Source: CORUM
Cell line: in vitro
Purification: electron microscopy
Reference: PMID 32296767

Subunits (6):
- ADM2 (adrenomedullin 2): Protein ADM2
- CALCRL (calcitonin receptor like receptor): Calcitonin gene-related peptide type 1 receptor
- GNAS (GNAS complex locus): Guanine nucleotide-binding protein G(s) subunit alpha isoforms short
- GNB1 (G protein subunit beta 1): Guanine nucleotide-binding protein G(I)/G(S)/G(T) subunit beta-1
- GNG2 (G protein subunit gamma 2): Guanine nucleotide-binding protein G(I)/G(S)/G(O) subunit gamma-2
- RAMP3 (receptor activity modifying protein 3): Receptor activity-modifying protein 3

Complex: Adrenomedullin 2-CALCRL-Gs-RAMP3 complex
Adrenomedullin (AM) and calcitonin gene-related peptide (CGRP) receptors are critically important for metabolism, vascular tone, and inflammatory response. AM receptors are also required for normal lymphatic and blood vascular development and angiogenesis. They play a pivotal role in embryo implantation and fertility and can provide protection against hypoxic and oxidative stress. CGRP and AM receptors are heterodimers of the calcitonin receptor-like receptor (CLR) and receptor activity-modifying protein 1 (RAMP1) (CGRPR), as well as RAMP2 or RAMP3 (AM1R and AM2R, respectively) (PMID: 32296767). ADM2 is post-translationally cleaved into two chains, adrenomedullin 2 and intermedin-short, the ADM2-derived peptide in this complex is adrenomedullin 2.
Synonyms: Adrenomedullin 2-CALCRL-Gs heterotrimer-RAMP3 complex; Adrenomedullin 2-CALCRL-GNAS-GNB1-GNG2-RAMP3 complex
Functions: G protein-coupled receptor signaling pathway
